Human‐host transcriptomic analysis reveals unique early innate immune responses in different sub‐phenotypes of COVID‐19
Human‐host transcriptomic analysis reveals unique early innate immune responses in different sub‐phenotypes of COVID‐19. Ranjeet Maurya, et al. Clin Transl Med. 2022 Jun;12(6):e856. PMC9191825, F2

Differentially expressed genes (DEGs) of the severity sub‐phenotypes and functional analysis. (A) Volcano plot representing DEGs are shown with log2 fold change of ±1 and adjusted p‐value <.05 in different disease sub‐phenotypes; moderate versus mild, severe versus mild, mortality versus mild, severe versus moderate, mortality versus moderate, mortality versus severe. (B) Bar plot for the total count of significantly upregulated and downregulated genes in clinical sub‐phenotypes; Venn diagram illustrating the unique and shared significant DEGs among the comparison groups. (C) The DEG profile of study‐specific genes on an average log2 scale of normalised counts per million. (D) Dot plot visualisation of enriched pathways for different sub‐phenotypes; the colour of the dots represents upregulation and downregulation; the size of dots represents the combined score that displays the significance of the gene set with their respective pathway. (E and F) Protein–protein interaction (PPI) network of study‐specific DEGs across (E) moderate versus mild and (F) mortality versus mild, moderate and severe. The red circles represent the upregulated genes, the green circle represents the downregulated genes, and the small circles represent the interacting genes of the network

Text mining of the figure suggests these Homo sapiens genes: FES, JUP, MAL, SKI
